Biomass and maintenance functions in Plasmodium berghei
Subsystem of iAM_Pb448, a genome-scale metabolic model of Plasmodium berghei. It holds 2 reactions and 1 gene.
The model file names no subsystems; reactions are grouped by the subsystem or pathway that their identifiers have in BiGG, VMH, KEGG or MetaCyc, so a group may be only a fragment of its pathway.

- ATP + H2O => ADP + H+ + Phosphate in the cytosol. Nucleoside-triphosphatase (ATP) (EC 3.6.1.5, 3.6.3.34, 3.6.3.20, 3.6.3.53, 3.6.3.8, 3.6.3.32, 3.6.4.12, 3.6.3.48, 3.6.3.40, 3.6.3.9, 3.6.3.23, 3.6.3.22, 3.6.3.54, 3.6.3.1, 3.6.1.8, 3.6.3.29, 3.6.3.17, 3.6.3.50, 3.6.3.39, 3.6.3.19, 3.6.3.4, 3.6.3.35, 3.6.3.16, 3.6.4.4, 3.6.3.37, 3.6.4.8, 3.6.3.31, 3.6.3.6, 3.6.4.5, 3.6.3.52, 3.6.3.2, 3.6.3.14, 3.6.3.51, 3.6.3.25, 3.6.3.38, 3.6.3.33, 3.6.3.43, 3.6.4.10, 3.6.4.13, 3.6.3.3, 3.6.3.10, 3.6.3.24, 3.6.3.44, 3.6.3.15, 3.6.3.5, 3.6.1.3, 3.6.1.15, 3.6.4.2, 3.6.4.3, 3.6.3.42, 3.6.3.11, 3.6.3.28, 3.6.3.30, 3.6.4.1, 3.6.4.11, 3.6.3.47, 3.6.4.6, 3.6.3.36, 3.6.3.21, 3.6.3.12, 3.6.3.18, 3.6.3.26, 3.6.3.27, 3.6.3.7, 3.6.4.9, 3.6.4.7, 3.6.3.46, 3.6.3.41, 3.6.3.49), encoded by PBANKA_142130.
- 0.0001 Pentaglutamyl folate (THF) [cytosol] + 0.209 L-Alanine [cytosol] + 0.194 L-Arginine [cytosol] + 0.287 L-Asparagine [cytosol] + 0.217 L-Aspartate [cytosol] + 32.369 ATP [cytosol] + 0.01 Cardiolipin(plasmodium) [mitochondria] + 0.0001 CoA [cytosol] + 0.071 CTP [cytosol] + 0.073 L-Cysteine [cytosol] + 0.015 DATP [cytosol] + 0.011 DCTP [cytosol] + 0.011 DGTP [cytosol] + 0.015 DTTP [cytosol] + 0.0001 FAD [cytosol] + 0.0001 GDP-L-fucose [cytosol] + 0.0001 GDP-D-mannose [cytosol] + 0.13 L-Glutamine [cytosol] + 0.306 L-Glutamate [cytosol] + 0.262 Glycine [cytosol] + 0.0001 Reduced glutathione [cytosol] + 0.085 GTP [cytosol] + 32.369 H2O [cytosol] + 0.108 L-Histidine [cytosol] + 0.222 L-Isoleucine [cytosol] + 0.326 L-Leucine [cytosol] + 0.0001 Lipoate (protein bound) [mitochondria] + 0.358 L-Lysine [cytosol] + 0.133 Mannosyl,phosphoethanolaminyl,trimannosyl-glucosaminyl-acylphosphatidyl inositol(plasmodium,C18:0,C18:1,C16:0) [endoplasmic reticulum] + 0.08 L-Methionine [cytosol] + 0.0001 NAD+ [cytosol] + 0.0001 NADP+ [cytosol] + 0.000572 Phosphatidyl inositol(plasmodium,C16:0,C16:0) [cytosol] + 0.000572 Phosphatidyl inositol(plasmodium,C16:0,C18:0) [cytosol] + 0.000572 Phosphatidyl inositol(plasmodium,C16:0,C18:1) [cytosol] + 0.000772 Phosphatidyl inositol(plasmodium,C18:0,C18:0) [cytosol] + 0.000772 Phosphatidyl inositol(plasmodium,C18:0,C18:1) [cytosol] + 0.001741 Phosphatidyl inositol(plasmodium,C18:1,C18:1) [cytosol] + 0.010863 Phosphatidyl choline(plasmodium,C16:0,C16:0) [cytosol] + 0.010863 Phosphatidyl choline(plasmodium,C16:0,C18:0) [cytosol] + 0.010863 Phosphatidyl choline(plasmodium,C16:0,C18:1) [cytosol] + 0.010863 Phosphatidyl choline(plasmodium,C16:0,C18:2) [cytosol] + 0.010863 Phosphatidyl choline(plasmodium,C16:0,C20:4) [cytosol] + 0.017954 Phosphatidyl choline(plasmodium,C18:1,C18:1) [cytosol] + 0.017954 Phosphatidyl choline(plasmodium,C18:1,C18:2) [cytosol] + 0.015775 Phosphatidyl choline(plasmodium,C18:2,C18:2) [cytosol] + 0.006724 Phosphatidyl ethanolamine(plasmodium,C16:0,C16:0) [cytosol] + 0.006724 Phosphatidyl ethanolamine(plasmodium,C16:0,C18:1) [cytosol] + 0.006724 Phosphatidyl ethanolamine(plasmodium,C16:0,C18:2) [cytosol] + 0.007206 Phosphatidyl ethanolamine(plasmodium,C18:1,C18:1) [cytosol] + 0.007206 Phosphatidyl ethanolamine(plasmodium,C18:1,C18:2) [cytosol] + 0.008869 Phosphatidyl ethanolamine(plasmodium,C18:2,C18:2) [cytosol] + 0.006549 Phosphatidyl ethanolamine(plasmodium,C20:4,C20:4) [cytosol] + 0.169 L-Phenylalanine [cytosol] + 0.0001 Protoheme [cytosol] + 0.143 L-Proline [cytosol] + 0.001543 Phosphatidyl serine(plasmodium,C18:0,C18:1) [cytosol] + 0.001543 Phosphatidyl serine(plasmodium,C18:0,C20:4) [cytosol] + 0.001231 Phosphatidyl serine(plasmodium,C18:1,C18:1) [cytosol] + 0.001231 Phosphatidyl serine(plasmodium,C18:1,C20:4) [cytosol] + 0.001451 Phosphatidyl serine(plasmodium,C20:4,C20:4) [cytosol] + 0.044 Putrescine [cytosol] + 0.0001 Pyridoxal 5'-phosphate [cytosol] + 0.0001 Ubiquinol-8 [mitochondria] + 0.32 L-Serine [cytosol] + 0.00463 N-(hexadecanoyl)-sphing-4-enine-1-phosphocholine [golgi apparatus] + 0.0032 N-(octadecanoyl)-sphing-4-enine-1-phosphocholine [golgi apparatus] + 0.003171 N-(tetracosanoyl)-sphing-4-enine-1-phosphocholine [golgi apparatus] + 0.027 Spermidine [cytosol] + 4e-05 1-hexadecanoyl-2,3-dioctadecanoyl-sn-glycerol [cytosol] + 1.4e-05 1,2-dioctadecanoyl-3-(9Z-octadecenoyl)-sn-glycerol [cytosol] + 1.4e-05 Triacylglycerol(18:0/18:1(9Z)/16:0) or 1-palmitoyl-2-stearoyl-3-oleoyl-glycerol [cytosol] + 3.2e-05 1-(9Z-octadecenoyl)-2,3-di-(9Z,12Z-octadecadienoyl)-sn-glycerol [cytosol] + 0.0001 Thiamine diphosphate [cytosol] + 0.171 L-Threonine [cytosol] + 0.025 L-Tryptophan [cytosol] + 0.159 L-Tyrosine [cytosol] + 0.072 UTP [cytosol] + 0.208 L-Valine [cytosol] => 32.369 ADP [cytosol] + 32.369 H+ [cytosol] + 32.369 Phosphate [cytosol]. Biomass, no gene assigned.